N6-(((4-(4-(acetylamino)benzyl)phenyl)amino)carbonyl)lysine
Rattus norvegicus, Comparative Toxicogenomics Database, MeSH C547595

Interactions in context:
- [4,4'-diphenylmethane diisocyanate binds to ALB protein] which results in increased chemical synthesis of N6-(((4-(4-(acetylamino)benzyl)phenyl)amino)carbonyl)lysine (PMID 19928878)
